Text mining of the figure suggests these Homo sapiens genes: TLR7, MYD88, IRAK4, IRAK1, TK1, AK1

Caption: The MyD88-IRAK4-IRAK1 signaling pathway induces the formation of hybrid ubiquitin chains containing both Lys63 (K63)-linked and Met1 (M1)-linked ubiquitin (Ub) chains. ABIN1 and its binding partner A20 interact with these ubiquitin chains, restricting the activation of TAK1 and IKKβ. The ABIN1[D485N] mutation prevents interaction with ubiquitin chains causing hyperactivation of TAK1 and IKKβ and the overproduction of inflammatory mediators. The overproduction of IL-6 drives the formation of GCB cells, autoantibodies, and glomerulonephritis, but not the autoinflammatory aspects of the disease phenotype, which include the liver pathology. The liver pathology is driven by one or more myeloid cells independently of the adaptive immune system. The MyD88-IRAK4-IRAK1 signaling axis also drives increased formation of atypical patrolling and inflammatory monocytes (pMo, iMo) in ABIN1[D485N] mice which may contribute to the liver pathology, as well as IL-6 production and glomerulonephritis. The activation of TLR7 drives autoimmunity in ABIN1[D485N] mice, but additional TLRs contribute to other aspects of the disease phenotype. The IRAK4 inhibitor, PF06426779, suppresses both the autoimmune and autoinflammatory aspects of the disease phenotype of ABIN1[D485N] mice. Polymorphisms in TLR7, IRAK1, ABIN1, and A20 predispose to human lupus. The genes encoding TLR7 and IRAK1 are X-linked and may account, at least in part, for the prevalence of lupus in women.
Paper: Distinct signals and immune cells drive liver pathology and glomerulonephritis in ABIN1[D485N] mice. Sambit Kumar Nanda, et al. Life Sci Alliance. 2019 Dec;2(6):e201900533. PMC6836709, F9
Pathway figure: Pathways to autoimmunity and autoinflammation in ABIN1[D485N] mice
